1-hexadecanoyl-2-(9Z,12Z-octadecadienoyl)-sn-glycero-3-phosphocholine + cholesterol = cholesteryl (9Z,12Z)-octadecadienoate + 1-hexadecanoyl-sn-glycero-3-phosphocholine
Rhea reaction RHEA:53472

Left side:
- 1-hexadecanoyl-2-(9Z,12Z-octadecadienoyl)-sn-glycero-3-phosphocholine: CHEBI:73002; formula C42H80NO8P, charge 0; SMILES CCCCC/C=C\C/C=C\CCCCCCCC(=O)O[C@H](COC(=O)CCCCCCCCCCCCCCC)COP(=O)([O-])OCC[N+](C)(C)C
- cholesterol: CHEBI:16113; formula C27H46O, charge 0; SMILES CC(C)CCC[C@@H](C)[C@H]1CC[C@H]2[C@@H]3CC=C4C[C@@H](O)CC[C@]4(C)[C@H]3CC[C@]12C
Right side:
- cholesteryl (9Z,12Z)-octadecadienoate [cholesteryl linoleate]: CHEBI:41509; formula C45H76O2, charge 0; SMILES CCCCC/C=C\C/C=C\CCCCCCCC(=O)O[C@H]1CC[C@@]2(C)C(=CC[C@H]3[C@@H]4CC[C@H]([C@H](C)CCCC(C)C)[C@@]4(C)CC[C@@H]32)C1
- 1-hexadecanoyl-sn-glycero-3-phosphocholine: CHEBI:72998; formula C24H50NO7P, charge 0; SMILES CCCCCCCCCCCCCCCC(=O)OC[C@@H](O)COP(=O)([O-])OCC[N+](C)(C)C
Reaction SMILES (left to right): CCCCC/C=C\C/C=C\CCCCCCCC(=O)O[C@H](COC(=O)CCCCCCCCCCCCCCC)COP(=O)([O-])OCC[N+](C)(C)C.[H][C@@]12C/C=C3/C[C@@H](O)CC[C@]3(C)[C@@]1([H])CC[C@@]1(C)[C@@]2([H])CC[C@]1([H])[C@H](C)CCCC(C)C>>[H][C@@]12C/C=C3/C[C@@H](OC(=O)CCCCCCC/C=C\C/C=C\CCCCC)CC[C@]3(C)[C@@]1([H])CC[C@@]1(C)[C@@]2([H])CC[C@]1([H])[C@H](C)CCCC(C)C.CCCCCCCCCCCCCCCC(=O)OC[C@@H](O)COP(=O)([O-])OCC[N+](C)(C)C
Status: approved, chemically balanced.
Gene Ontology function: GO:0004607 phosphatidylcholine-sterol O-acyltransferase activity
Specific form of: a 1-hexadecanoyl-2-acyl-sn-glycero-3-phosphocholine + cholesterol = a cholesterol ester + 1-hexadecanoyl-sn-glycero-3-phosphocholine (RHEA:53452)

Enzymes curated in Swiss-Prot (5 proteins, 5 organisms):
- Homo sapiens (Human): LCAT, Phosphatidylcholine-sterol acyltransferase (P04180; physiological direction left-to-right; experimental; PMID:14636062)
- Mus musculus (Mouse): Lcat, Phosphatidylcholine-sterol acyltransferase (P16301; physiological direction left-to-right; by similarity)
- Oryctolagus cuniculus (Rabbit): LCAT, Phosphatidylcholine-sterol acyltransferase (P53761; physiological direction left-to-right; by similarity)
- Rattus norvegicus (Rat): Lcat, Phosphatidylcholine-sterol acyltransferase (P18424; physiological direction left-to-right; by similarity)
- Sus scrofa (Pig): LCAT, Phosphatidylcholine-sterol acyltransferase (P30930; physiological direction left-to-right; by similarity)

Literature: PMID:14636062
